Glyoxylate cycle in Pseudomonas aeruginosa (strain ATCC 15692 / DSM 22644 / CIP 104116 / JCM 14847 / LMG 12228 / 1C / PRS 101 / PAO1)

Class: Carbohydrate metabolism

Sub-pathway: (S)-malate from isocitrate
Step 1 of 2: Isocitrate lyase, gene PA2634, UniProt Q9I0K4, EC 4.1.3.1
  D-threo-isocitrate = glyoxylate + succinate [RHEA:13245]
  Cofactors: Mg(2+)
  Function: Involved in the metabolic adaptation in response to environmental changes. Catalyzes the reversible formation of succinate and glyoxylate from isocitrate, a key step of the glyoxylate cycle, which operates as an anaplerotic route for replenishing the tricarboxylic acid cycle during growth on fatty acid substrates.
  Evidence for the pathway: by similarity
Step 2 of 2: Malate synthase G, gene glcB (PA0482), UniProt Q9I636, EC 2.3.3.9
  glyoxylate + acetyl-CoA + H2O = (S)-malate + CoA + H(+) [RHEA:18181]
  Cofactors: Mg(2+)
  Location: Cytoplasm
  Evidence for the pathway: by sequence model
